Relations of Homo sapiens GRIN2B in Comparative Toxicogenomics Database, through Pathway Commons
Pathway Commons computed the links between genes from records about chemicals. Many just mean that two genes share a chemical or a treatment in the cited papers.

GRIN2B has its expression controlled by BDNF [PMID 33713149]; GDNF [PMID 33713149]; TGFB3 [PMID 33713149].
GRIN2B is affected by 3',5'-cyclic AMP [PMID 33713149]; Aflatoxin B2 alpha [PMID 30157460]; CGP 52608 [PMID 28238834]; Delta(9)-tetrahydrocannabinol [PMID 19912468, 29022873, 29230395, 29481316, 30283037]; Kukoamine B [PMID 26065936]; L-ascorbic acid [PMID 33713149]; N-methyl-D-aspartic acid [PMID 26065936]; Resveratrol [PMID 23557933]; Silver [PMID 27593553]; aflatoxin B1 [PMID 27153756, 30157460]; all-trans-retinoic acid [PMID 17460065]; arsenite(3-) [PMID 23974009]; benzo[a]pyrene [PMID 22316170, 27901495, 30157460]; benzo[e]pyrene [PMID 30157460]; bisphenol A [PMID 27312807, 30054528, 31601247]; crocidolite asbestos [PMID 18687144]; excitatory amino acid agonist [PMID 28987794]; fulvestrant [PMID 31601247]; leflunomide [PMID 28988120]; methapyrilene [PMID 30157460]; sarin [PMID 19522546]; sunitinib [PMID 31533062]; valproic acid [PMID 29154799].
GRIN2B is in a complex with RORA.